Arhgap15 (MGI:MGI:1923367)
Organism: Mus musculus
Type: Gene Ontology causal activity model

Annotated activities:
- Arhgap15 has GTPase activator activity [sequence orthology: GO_REF:0000008]
- Arhgap15 acts causally upstream of or within regulation of cell shape [sequence orthology: GO_REF:0000008]